Regulon: ArgR regulon
Organism: Pelodictyon phaeoclathratiforme BU-1
Source: RegPrecise 3
Regulator type: Transcription factor
Regulation mode: repressor (activator)
Size: 6 genes in 1 operons
Method: comparative genomics reconstruction; positions are relative to the first gene's start codon
Biological process: Arginine biosynthesis
Effector: Arginine
Regulator family: ArgR
Regulator locus tag: Ppha_1379
Regulog: ArgR - Chlorobiales

Regulated operons:
Operon argC-argJ-argB-argF-argR-argG
  Site: AGACAATGTATTCA at -5 (score 3.7)
  argC (Ppha_1383): N-acetyl-gamma-glutamyl-phosphate reductase (EC 1.2.1.38)
  argJ (Ppha_1382): Glutamate N-acetyltransferase (EC 2.3.1.35) / N-acetylglutamate synthase (EC 2.3.1.1)
  argB (Ppha_1381): Acetylglutamate kinase (EC 2.7.2.8)
  argF (Ppha_1380): Ornithine carbamoyltransferase (EC 2.1.3.3)
  argR (Ppha_1379): Arginine metabolism transcriptional regulator ArgR, ArgR family
  argG (Ppha_1378): Argininosuccinate synthase (EC 6.3.4.5)
